Organism: Candida albicans (strain SC5314 / ATCC MYA-2876) (Yeast)

Sub-pathway: 5-amino-1-(5-phospho-D-ribosyl)imidazole-4-carboxylate from 5-amino-1-(5-phospho-D-ribosyl)imidazole (carboxylase route)
Step 1 of 1: Phosphoribosylaminoimidazole carboxylase, gene ADE2 (CAALFM_C304520CA), UniProt Q92210, EC 4.1.1.21
  5-amino-1-(5-phospho-D-ribosyl)imidazole-4-carboxylate + H(+) = 5-amino-1-(5-phospho-beta-D-ribosyl)imidazole + CO2 [RHEA:10792]

Pathway: IMP biosynthesis via de novo pathway (purine metabolism) in Candida albicans (strain SC5314 / ATCC MYA-2876) (Yeast).
